Uremic thrombosis axis (uremic solutes-AHR-TF) in humans
Uremic Solute-Aryl Hydrocarbon Receptor-Tissue Factor Axis Associates with Thrombosis after Vascular Injury in Humans. Vijaya B. Kolachalama, et al. J Am Soc Nephrol. 2018 Mar;29(3):1063-1072. PMC5827608, F1

Uremic thrombosis axis (uremic solutes-AHR-TF) in humans. Working hypothesis of the uremic thrombosis axis: Tryptophan degraded to indole by intestinal bacteria undergoes conversion to indolic solutes such as IS in the liver. Tryptophan absorbed through the portal circulation also undergoes metabolism in the liver to Kyn. IS and Kyn are retained in patients with CKD and their elevated levels activate the AHR pathway to increase TF levels in the vessel wall to enhance thrombosis. The uremic solutes–AHR–TF axis is a novel and CKD-specific thrombotic signaling pathway.

Automatic matches of the figure's words to Homo sapiens gene names (unchecked): AHR, ACD
